Bufferin 1 biosynthetic gene cluster from Caulobacter vibrioides NA1000 (MIBiG BGC0003195)

Organism: Caulobacter vibrioides NA1000 (NCBI taxon 565050)
Biosynthetic class: ribosomal, RiPP (RiPP type Other); ribosomal, RiPP (RiPP type Other)
Locus: NC_011916.1, positions 3542001-3544407. Evidence linking the locus to the compound: Heterologous expression [doi:10.1073/pnas.2408304121]
Annotation: completeness complete, quality questionable.

Compounds
- Bufferin 1:  C294H471N85O99S6, 6968.2759 Da; SMILES N[C@H](C(N[C@@H](CCC(O)=O)C(N[C@H](C(N[C@@H](CCCCN)C(N[C@H](C(NCC(N[C@H](C(N[C@@H](CCC(N)=O)C(NC([C@@H](C)O)C(N[C@@H](CCC(O)=O)C(N[C@@H](CCCCN)C(N[C@H](C(N[C@H](C(NCC(N[C@@H](C(C)C)C(N[C@@H](CO)C(N[C@@H](CCCCN)C(N[C@H](C(NCC(N[C@@H](CCC(O)=O)C(N[C@@H](CC(N)=O)C(N[C@H](C1=NC(C(N[C@@H](CCCCN)C(N[C@H](C(NCC(N[C@H](C(NCC(NC([C@@H](C)O)C(N[C@@H](CO)C(O2)=NC3=C2S)=O)=O)=O)C)=O)=O)C)=O)=O)=CSO1)CC(O)=O)=O)=O)=O)=O)C)=O)=O)=O)=O)=O)CC4=CC=C(O)C=C4)=O)CSSC[C@H](NC(C([C@@H](C)O)NC(CNC([C@H](CCCCN)NC([C@H](CCCCN)NC([C@H](C(C)C)NC([C@@H](NC([C@H](CCCCN)NC([C@@H](NC([C@@H](NC([C@@H](NC(CNC([C@H](CCC(N)=O)NC([C@@H](NC([C@@H](NC([C@H](C(C)C)NC([C@H](CCCCN)NC([C@H](CO)NC(C([C@@H](C)O)NC(CNC([C@@H](NC3=O)C)=O)=O)=O)=O)=O)=O)CC(O)=O)=O)CC5=CC=C(O)C=C5)=O)=O)=O)CC(O)=O)=O)C)=O)CC6=CNC7=C6C=CC=C7)=O)=O)CCSC)=O)=O)=O)=O)=O)=O)C(N[C@@H](C(C)C)C(NC([C@@H](C)O)C(NC([C@H](CC)C)C(N[C@@H](CCCCN)C(NC([C@@H](C)O)C(N8CCC[C@H]8C(N[C@@H](CCCCN)C(NCC(N[C@H](C(NCC(N[C@@H](CO)C(N[C@@H](CC(C)C)C(NC([C@@H](C)O)C(N9CCC[C@H]9C(N[C@@H](CCCCN)C(N[C@H](C(O)=O)C)=O)=O)=O)=O)=O)=O)=O)CCSC)=O)=O)=O)=O)=O)=O)=O)=O)=O)=O)=O)=O)=O)=O)C)=O)=O)C)=O)=O)CC%10=CN=CN%10)=O)=O)CC(O)=O; structure evidence: MS/MS [doi:10.1073/pnas.2408304121]

Annotated genes
- BufA1 (CCNA_03363): DUF2282 domain-containing protein
- BufC1 (CCNA_03365): putative DUF2063-RRE domain-containing protein
- BufD1 (CCNA_03366):  putative DoxX family protein
- BufB1 (CCNA_03364): DUF692 family protein

References: doi:10.1073/pnas.2408304121